Pathway: glycine biosynthesis
Organism: Prochlorococcus marinus (strain NATL1A)

Class: Amino-acid biosynthesis

Sub-pathway: glycine from L-serine
Step 1 of 1: Serine hydroxymethyltransferase, gene glyA (NATL1_03361), UniProt A2C090, EC 2.1.2.1
  (6R)-5,10-methylene-5,6,7,8-tetrahydrofolate + glycine + H2O = (6S)-5,6,7,8-tetrahydrofolate + L-serine [RHEA:15481]
  Cofactors: pyridoxal 5'-phosphate
  Location: Cytoplasm
  Function: Catalyzes the reversible interconversion of serine and glycine with tetrahydrofolate (THF) serving as the one-carbon carrier. This reaction serves as the major source of one-carbon groups required for the biosynthesis of purines, thymidylate, methionine, and other important biomolecules. Also exhibits THF-independent aldolase activity toward beta-hydroxyamino acids, producing glycine and aldehydes, via a retro-aldol mechanism.
  Evidence for the pathway: by sequence model
